fluoroacetate and fluorothreonine biosynthesis

Source: MetaCyc pathway diagram

Processes:
1. fluoride + SAM => met + 5'-deoxy-5'-fluoroadenosine
   catalysed by: 5'-fluoro-5'-deoxyadenosine synthase (inhibited by SAH)
2. 5'-deoxy-5'-fluoroadenosine + phosphate => 5-fluoro-5-deoxy-D-ribose 1-phosphate + adenine
   catalysed by: 5'-fluoro-5'-deoxy-adenosine phosphorylase
3. 5-fluoro-5-deoxy-D-ribose 1-phosphate => 5-fluoro-5-deoxy-D-ribulose 1-phosphate
   catalysed by: Iso
4. 5-fluoro-5-deoxy-D-ribulose 1-phosphate => fluoroacetaldehyde + DHAP
5. NAD+ + H2O + fluoroacetaldehyde => NADH + 2 H+ + fluoroacetate
   catalysed by: fluoroacetaldehyde dehydrogenase (inhibited by Cu2+, iodoacetamide)
6. fluoroacetaldehyde + thr => 4-fluorothreonine + acetaldehyde
   catalysed by: 4-fluorothreonine transaldolase

Identifier: PWY-6644
